Relations of Homo sapiens LINC00222 in Comparative Toxicogenomics Database, through Pathway Commons

LINC00222 is affected by sodium arsenite [PMID 29301061]; tris(2-butoxyethyl) phosphate [PMID 29024780].